Organism: Leuconostoc mesenteroides subsp. mesenteroides ATCC 8293
Source: RegPrecise 3
Regulator type: Transcription factor
Regulation mode: activator
Size: 7 genes in 2 operons
Method: comparative genomics reconstruction; positions are relative to the first gene's start codon

Regulated operons:
Operon malT-malK-galM-pgcM
  Site: TAATGTTATCGTTAACATTG at -203 (score 6.3)
  malT (LEUM_0994): Predicted maltose/maltodextrin permease
  malK (LEUM_0995): Maltose phosphorylase (EC 2.4.1.8)
  galM (LEUM_0996): Aldose 1-epimerase
  pgcM (LEUM_0997): Beta-phosphoglucomutase (EC 5.4.2.6)
Operon malT-malK-pgcM
  Site: TGATGTTACCGTTAACATCG at -104 (score 6.1)
  malT (LEUM_0893): Predicted maltose/maltodextrin permease
  malK (LEUM_0894): Maltose phosphorylase (EC 2.4.1.8)
  pgcM (LEUM_0895): Beta-phosphoglucomutase (EC 5.4.2.6)

Regulon: MdxR regulon
Biological process: Maltose utilization; Maltodextrin utilization
Effector: Maltose
Regulator family: LacI
Regulator locus tag: LEUM_0892
Regulog: MdxR - Lactobacillaceae
